Transport, extracellular in Plasmodium cynomolgi strain B
Subsystem of iAM_Pc455, a genome-scale metabolic model of Plasmodium cynomolgi strain B. It holds 97 reactions and 22 genes.
The model file names no subsystems; reactions are grouped by the subsystem or pathway that their identifiers have in BiGG, VMH, KEGG or MetaCyc, so a group may be only a fragment of its pathway.

- L-Asparagine [extracellular space] ⇌ L-Asparagine [cytosol]. Major Facilitator(MFS) TCDB:2.A.1.44.1, encoded by PCYB_112850 or PCYB_131700 or PCYB_145700 or PCYB_042030 or PCYB_102620 or PCYB_093850.
- L-Aspartate [cytosol] ⇌ L-Aspartate [extracellular space]. Diffusion of aspartate into blood, no gene assigned.
- ATP [cytosol] + H2O [cytosol] → ADP [cytosol] + H+ [extracellular space] + Phosphate [cytosol]. ATPase  cytosolic (EC 3.6.1.5, 3.6.3.34, 3.6.3.20, 3.6.3.53, 3.6.3.8, 3.6.3.32, 3.6.4.12, 3.6.3.48, 3.6.3.40, 3.6.3.9, 3.6.3.23, 3.6.3.22, 3.6.3.54, 3.6.3.1, 3.6.1.8, 3.6.3.29, 3.6.3.17, 3.6.3.50, 3.6.3.39, 3.6.3.19, 3.6.3.4, 3.6.3.35, 3.6.3.16, 3.6.4.4, 3.6.3.37, 3.6.4.8, 3.6.3.31, 3.6.3.6, 3.6.4.5, 3.6.3.52, 3.6.3.2, 3.6.3.14, 3.6.3.51, 3.6.3.25, 3.6.3.38, 3.6.3.33, 3.6.3.43, 3.6.4.10, 3.6.4.13, 3.6.3.3, 3.6.3.10, 3.6.3.24, 3.6.3.44, 3.6.3.15, 3.6.3.5, 3.6.1.3, 3.6.1.15, 3.6.4.2, 3.6.4.3, 3.6.3.42, 3.6.3.11, 3.6.3.28, 3.6.3.30, 3.6.4.1, 3.6.4.11, 3.6.3.47, 3.6.4.6, 3.6.3.36, 3.6.3.21, 3.6.3.12, 3.6.3.18, 3.6.3.26, 3.6.3.27, 3.6.3.7, 3.6.4.9, 3.6.4.7, 3.6.3.46, 3.6.3.41, 3.6.3.49), no gene assigned.
- Choline [extracellular space] → Choline [cytosol]. Choline uniport, no gene assigned.
- Chloride [extracellular space] + 2 Bicarbonate [cytosol] → Chloride [cytosol] + 2 Bicarbonate [extracellular space]. Chloride transport via bicarbonate countertransport, encoded by PCYB_124380.
- CO2 [extracellular space] ⇌ CO2 [cytosol]. CO2 transporter via diffusion, no gene assigned.
- Cytosine [extracellular space] ⇌ Cytosine [cytosol]. Cytosine transport via facilated diffusion, encoded by PCYB_121650.
- Fe2+ [extracellular space] ⇌ Fe2+ [cytosol]. Iron  II  transport, encoded by PCYB_114740.
- D-Fructose [extracellular space] → D-Fructose [cytosol]. D-fructose transport in via uniport, encoded by PCYB_042550.
- D-Glucose [extracellular space] → D-Glucose [cytosol]. Glucose transport  uniport, encoded by PCYB_042550.
- Glycerol [cytosol] ⇌ Glycerol [extracellular space]. Glycerol transport via channel, encoded by PCYB_093880.
- Hypoxanthine [extracellular space] ⇌ Hypoxanthine [cytosol]. Hypoxanthine transport, encoded by PCYB_121650.
- Inosine [extracellular space] ⇌ Inosine [cytosol]. Inosine transport (diffusion), encoded by PCYB_121650.
- H+ [extracellular space] + L-Lactate [extracellular space] ⇌ H+ [cytosol] + L-Lactate [cytosol]. L lactate reversible transport via proton symport, encoded by PCYB_073400 or PCYB_041970.
- Linoleic acid (all cis C18:2) n-6 [extracellular space] ⇌ Linoleic acid (all cis C18:2) n-6 [cytosol]. Linoleic acid (n-C18:2) transport in via diffusion, no gene assigned.
- L-Lysine [extracellular space] ⇌ L-Lysine [cytosol]. LYStiDF, encoded by PCYB_112850 or PCYB_131700 or PCYB_145700 or PCYB_042030 or PCYB_102620 or PCYB_093850.
- D-Mannose [extracellular space] → D-Mannose [cytosol]. Mannose transport (uniport), encoded by PCYB_042550.
- L-Phenylalanine [extracellular space] ⇌ L-Phenylalanine [cytosol]. L-phenylalanine transport via diffusion (extracellular to cytosol), encoded by PCYB_112850 or PCYB_131700 or PCYB_145700 or PCYB_042030 or PCYB_102620 or PCYB_093850.
- 2 H+ [cytosol] + Phosphate [cytosol] ⇌ 2 H+ [mitochondria] + Phosphate [mitochondria]. Phosphate mitochondrial transport via proton symport, encoded by PCYB_131100.
- 2 Sodium [extracellular space] + Phosphate [extracellular space] ⇌ 2 Sodium [cytosol] + Phosphate [cytosol]. Phosphate transport in/out via two Na+ symporter, encoded by PCYB_122240.
- L-Serine [extracellular space] ⇌ L-Serine [cytosol]. Major Facilitator(MFS) TCDB:2.A.1.44.1, encoded by PCYB_112850 or PCYB_131700 or PCYB_145700 or PCYB_042030 or PCYB_102620 or PCYB_093850.
- L-Glutamine [cytosol] + L-Serine [extracellular space] ⇌ L-Glutamine [extracellular space] + L-Serine [cytosol]. L-Serine/Glutamine reversible exchange, encoded by PCYB_145700 or PCYB_131700 or PCYB_112850 or PCYB_102620 or PCYB_042030 or PCYB_093850.
- L-Glutamine [extracellular space] ⇌ L-Glutamine [cytosol]. L-glutamine transport via diffusion, encoded by PCYB_112850 or PCYB_131700 or PCYB_145700 or PCYB_042030 or PCYB_102620 or PCYB_093850.
- L-Alanine [extracellular space] + L-Glutamine [cytosol] ⇌ L-Alanine [cytosol] + L-Glutamine [extracellular space]. L-alanine/glutamine reversible exchange, encoded by PCYB_145700 or PCYB_131700 or PCYB_112850 or PCYB_102620 or PCYB_042030 or PCYB_093850.
- L-Alanine [extracellular space] + L-Methionine [cytosol] ⇌ L-Alanine [cytosol] + L-Methionine [extracellular space]. Amino Acid-Polyamine-Organocation (APC) TCDB:2.A.3.8.1, no gene assigned.
- L-Alanine [extracellular space] + Glycine [cytosol] ⇌ L-Alanine [cytosol] + Glycine [extracellular space]. L-alanine/glycine reversible exchange, encoded by PCYB_145700 or PCYB_131700 or PCYB_112850 or PCYB_102620 or PCYB_042030 or PCYB_093850.
- L-Alanine [extracellular space] + L-Isoleucine [cytosol] ⇌ L-Alanine [cytosol] + L-Isoleucine [extracellular space]. Amino Acid-Polyamine-Organocation (APC) TCDB:2.A.3.8.1, no gene assigned.
- L-Alanine [extracellular space] + L-Leucine [cytosol] ⇌ L-Alanine [cytosol] + L-Leucine [extracellular space]. Amino Acid-Polyamine-Organocation (APC) TCDB:2.A.3.8.1, no gene assigned.
- L-Alanine [extracellular space] ⇌ L-Alanine [cytosol]. Transport of Alanine via Pat4, encoded by PCYB_112850 or PCYB_131700 or PCYB_145700 or PCYB_042030 or PCYB_102620 or PCYB_093850.
- L-Isoleucine [extracellular space] + L-Leucine [cytosol] ⇌ L-Isoleucine [cytosol] + L-Leucine [extracellular space]. Transport of L-Isoleucine by LAT1 in association with 4F2hc, across the apical surface of the memebranes and Amino Acid-Polyamine-Organocation (APC) TCDB:2.A.3.8.1, no gene assigned.
- L-Isoleucine [extracellular space] ⇌ L-Isoleucine [cytosol]. L-isoleucine transport via diffusion (extracellular to cytosol), encoded by PCYB_112850 or PCYB_131700 or PCYB_145700 or PCYB_042030 or PCYB_102620 or PCYB_093850.
- L-Isoleucine [cytosol] + L-Methionine [extracellular space] ⇌ L-Isoleucine [extracellular space] + L-Methionine [cytosol]. Amino Acid-Polyamine-Organocation (APC) TCDB:2.A.3.8.1, no gene assigned.
- L-Leucine [cytosol] + L-Methionine [extracellular space] ⇌ L-Leucine [extracellular space] + L-Methionine [cytosol]. Methionine/Leucine exchange (Met in), no gene assigned.
- L-Leucine [extracellular space] ⇌ L-Leucine [cytosol]. L-leucine transport via diffusion, encoded by PCYB_112850 or PCYB_131700 or PCYB_145700 or PCYB_042030 or PCYB_102620 or PCYB_093850.
- L-Methionine [extracellular space] ⇌ L-Methionine [cytosol]. L-methionine transport via diffusion (extracellular to cytosol), encoded by PCYB_112850 or PCYB_131700 or PCYB_145700 or PCYB_042030 or PCYB_102620 or PCYB_093850.
- Glycine [extracellular space] ⇌ Glycine [cytosol]. Glycinetransport viafacilitatediffusion, encoded by PCYB_112850 or PCYB_131700 or PCYB_145700 or PCYB_042030 or PCYB_102620 or PCYB_093850.
- L-Cysteine [cytosol] + Glycine [extracellular space] ⇌ L-Cysteine [extracellular space] + Glycine [cytosol]. L-cysteine/glycine exchanger, encoded by PCYB_145700 or PCYB_131700 or PCYB_112850 or PCYB_102620 or PCYB_042030 or PCYB_093850.
- L-Cysteine [extracellular space] + L-Glutamine [cytosol] ⇌ L-Cysteine [cytosol] + L-Glutamine [extracellular space]. L-cysteine/L-glutamine reversible exchanger, encoded by PCYB_145700 or PCYB_131700 or PCYB_112850 or PCYB_102620 or PCYB_042030 or PCYB_093850.
- L-Cysteine [extracellular space] ⇌ L-Cysteine [cytosol]. L-cysteine transport via diffusion (extracellular to cytosol), encoded by PCYB_112850 or PCYB_131700 or PCYB_145700 or PCYB_042030 or PCYB_102620 or PCYB_093850.
- L-Glutamine [cytosol] + L-Threonine [extracellular space] ⇌ L-Glutamine [extracellular space] + L-Threonine [cytosol]. L-threonine/glycine reversible exchange, encoded by PCYB_112850 or PCYB_131700 or PCYB_145700 or PCYB_042030 or PCYB_102620 or PCYB_093850.
- L-Threonine [extracellular space] ⇌ L-Threonine [cytosol]. Major Facilitator(MFS) TCDB:2.A.1.44.1, encoded by PCYB_112850 or PCYB_131700 or PCYB_145700 or PCYB_042030 or PCYB_102620 or PCYB_093850.
- Glycine [cytosol] + L-Threonine [extracellular space] ⇌ Glycine [extracellular space] + L-Threonine [cytosol]. L-threonine/glycine reversible exchange, encoded by PCYB_112850 or PCYB_131700 or PCYB_145700 or PCYB_042030 or PCYB_102620 or PCYB_093850.
- Glycine [cytosol] + L-Serine [extracellular space] ⇌ Glycine [extracellular space] + L-Serine [cytosol]. L-Serine/Glycine reversible exchange, encoded by PCYB_112850 or PCYB_131700 or PCYB_145700 or PCYB_042030 or PCYB_102620 or PCYB_093850.
- Glycine [cytosol] + L-Threonine [extracellular space] → Glycine [extracellular space] + L-Threonine [cytosol]. L-threonine/glycine reversible exchange, encoded by PCYB_022070 or PCYB_051680 or PCYB_121650 or PCYB_124560.
- Thymidine [extracellular space] ⇌ Thymidine [cytosol]. Thymd transport, encoded by PCYB_121650.
- Thymine [extracellular space] ⇌ Thymine [cytosol]. Thymine reversible transport via facilated diffusion, encoded by PCYB_121650.
- L-Tryptophan [extracellular space] ⇌ L-Tryptophan [cytosol]. L-tryptophan transport, encoded by PCYB_112850 or PCYB_131700 or PCYB_145700 or PCYB_042030 or PCYB_102620 or PCYB_093850.
- Tetradecanoate (n-C14:0) [extracellular space] ⇌ Tetradecanoate (n-C14:0) [cytosol]. Fatty acid transport, no gene assigned.
- L-Tyrosine [extracellular space] ⇌ L-Tyrosine [cytosol]. L-tyrosine transport, encoded by PCYB_112850 or PCYB_131700 or PCYB_145700 or PCYB_042030 or PCYB_102620 or PCYB_093850.
- Uracil [extracellular space] ⇌ Uracil [cytosol]. Uracil transport via facilated diffusion, encoded by PCYB_121650.
- Uridine [extracellular space] ⇌ Uridine [cytosol]. Uridine facilated transport in cytosol, encoded by PCYB_121650.
- L-Valine [extracellular space] ⇌ L-Valine [cytosol]. L-valine transport via diffusion (extracellular to cytosol), encoded by PCYB_112850 or PCYB_131700 or PCYB_145700 or PCYB_042030 or PCYB_102620 or PCYB_093850.
- S-Adenosyl-L-methionine [extracellular space] + H+ [extracellular space] → S-Adenosyl-L-methionine [cytosol] + H+ [cytosol]. S adenosyl L methionine transport in via proton symport, encoded by PCYB_145700 or PCYB_131700 or PCYB_112850 or PCYB_102620 or PCYB_042030 or PCYB_093850.
- ATP [cytosol] + CAMP [cytosol] + H2O [cytosol] → ADP [cytosol] + CAMP [extracellular space] + H+ [cytosol] + Phosphate [cytosol]. CAMP transport (ATP-dependent), encoded by PCYB_022070 or PCYB_051680 or PCYB_121650 or PCYB_124560.
- 3',5'-Cyclic GMP [cytosol] + ATP [cytosol] + H2O [cytosol] → 3',5'-Cyclic GMP [extracellular space] + ADP [cytosol] + H+ [cytosol] + Phosphate [cytosol]. CGMP transport (ATP-dependent), encoded by PCYB_022070 or PCYB_051680 or PCYB_121650 or PCYB_124560.
- H+ [extracellular space] + Phosphate [extracellular space] ⇌ H+ [cytosol] + Phosphate [cytosol]. Phosphate reversible transport via symport, encoded by PCYB_122240.
- 4-Pyridoxate [cytosol] + ATP [cytosol] + H2O [cytosol] ⇌ 4-Pyridoxate [extracellular space] + ADP [cytosol] + H+ [cytosol] + Phosphate [cytosol]. 4-Pyridoxal secretion, no gene assigned.
- 5-Formyltetrahydrofolate [extracellular space] + H+ [extracellular space] ⇌ 5-Formyltetrahydrofolate [cytosol] + H+ [cytosol]. 5-Formyltetrahydrofolate uptake carrier, plasma membrane, encoded by PCYB_051270 or PCYB_092260.
- Acetate [extracellular space] ⇌ Acetate [cytosol]. Acetate transporter, no gene assigned.
- Adenine [extracellular space] ⇌ Adenine [cytosol]. Adenine transport via diffusion, encoded by PCYB_121650.
- Adenosine [extracellular space] ⇌ Adenosine [cytosol]. Adenosine facilated transport in cytosol, encoded by PCYB_121650.
- Arachidonic acid [extracellular space] ⇌ Arachidonic acid [cytosol]. Fatty acid transport via diffusion, no gene assigned.
- H+ [extracellular space] + D-Lactate [extracellular space] ⇌ H+ [cytosol] + D-Lactate [cytosol]. D lactate transport via proton symport, encoded by PCYB_041970 or PCYB_073400.
- Guanosine [extracellular space] ⇌ Guanosine [cytosol]. Guanosine facilated transport in cytosol, encoded by PCYB_121650.
- Guanine [extracellular space] ⇌ Guanine [cytosol]. Guanine transport, encoded by PCYB_121650.
- H2O [extracellular space] ⇌ H2O [cytosol]. H2O transport via diffusion, encoded by PCYB_093880.
- Hexadecanoate (n-C16:0) [extracellular space] ⇌ Hexadecanoate (n-C16:0) [cytosol]. Hexadecanoate  n C160  transport in via uniport, no gene assigned.
- L-Histidine [extracellular space] ⇌ L-Histidine [cytosol]. L-histidine transport via diffusion (extracellular to cytosol), encoded by PCYB_112850 or PCYB_131700 or PCYB_145700 or PCYB_042030 or PCYB_102620 or PCYB_093850.
- Methylglyoxal [cytosol] ⇌ Methylglyoxal [extracellular space]. Methylglyoxal transport (cytosol to extracellular), encoded by PCYB_093880.
- Nicotinate [extracellular space] ⇌ Nicotinate [cytosol]. Nicotinic acid transport, no gene assigned.
- Nicotinamide [extracellular space] ⇌ Nicotinamide [cytosol]. Nicotinamide acid uptake, no gene assigned.
- Ammonium [extracellular space] ⇌ Ammonium [cytosol]. Ammonia reversible transport, encoded by PCYB_093880.
- O2 [extracellular space] ⇌ O2 [cytosol]. O2 transport  diffusion, no gene assigned.
- Octadecanoate (n-C18:0) [extracellular space] ⇌ Octadecanoate (n-C18:0) [cytosol]. Octadecanoate  n C180  transport in via uniport, no gene assigned.
- Octadecenoate (n-C18:1) [extracellular space] ⇌ Octadecenoate (n-C18:1) [cytosol]. Octadecenoate  n C181  transport in via uniport, no gene assigned.
- H+ [extracellular space] + (R)-Pantothenate [extracellular space] ⇌ H+ [cytosol] + (R)-Pantothenate [cytosol]. Pantothenate reversible transport via proton symport, encoded by PCYB_091180.
- L-Proline [extracellular space] ⇌ L-Proline [cytosol]. Transport of Proline via Pat4, encoded by PCYB_112850 or PCYB_131700 or PCYB_145700 or PCYB_042030 or PCYB_102620 or PCYB_093850.
- H+ [extracellular space] + Pyruvate [extracellular space] ⇌ H+ [cytosol] + Pyruvate [cytosol]. Pyruvate transport in via proton symport, encoded by PCYB_073400 or PCYB_041970.
- Riboflavin [extracellular space] ⇌ Riboflavin [cytosol]. Postulated transport reaction, no gene assigned.
- Deoxyadenosine [extracellular space] ⇌ Deoxyadenosine [cytosol]. Deoxyadenosine transport via diffusion, encoded by PCYB_022070 or PCYB_051680 or PCYB_121650 or PCYB_124560.
- Deoxyguanosine [extracellular space] ⇌ Deoxyguanosine [cytosol]. Deoyguanosine transport via diffusion, encoded by PCYB_022070 or PCYB_051680 or PCYB_121650 or PCYB_124560.
- Deoxyinosine [extracellular space] ⇌ Deoxyinosine [cytosol]. Deoxyinosine transport via diffusion, encoded by PCYB_022070 or PCYB_051680 or PCYB_121650 or PCYB_124560.
- DTTP [extracellular space] ⇌ DTTP [cytosol]. DTTP reversible uniport, encoded by PCYB_022070 or PCYB_051680 or PCYB_121650 or PCYB_124560.
- D-Sorbitol [extracellular space] ⇌ D-Sorbitol [cytosol]. D sorbitol transport via passive diffusion, no gene assigned.
- Xanthine [extracellular space] ⇌ Xanthine [cytosol]. Xanthine reversible transport, encoded by PCYB_022070 or PCYB_051680 or PCYB_121650 or PCYB_124560.
- H+ [extracellular space] + Succinate [extracellular space] ⇌ H+ [cytosol] + Succinate [cytosol]. Succinate transport via proton symport, no gene assigned.
- ATP [cytosol] + Chsterol c [cytosol] + H2O [cytosol] → ADP [cytosol] + Chsterol c [extracellular space] + H+ [cytosol] + Phosphate [cytosol]. Cholesterol efflux (ATP depedent), no gene assigned.
- Propionate (n-C3:0) [extracellular space] → Propionate (n-C3:0) [cytosol]. Propionate transport, diffusion, no gene assigned.
- H+ [extracellular space] + Putrescine [extracellular space] ⇌ H+ [cytosol] + Putrescine [cytosol]. Putrescine transport in via proton symport, reversible, no gene assigned.
- H+ [extracellular space] + Spermidine [extracellular space] ⇌ H+ [cytosol] + Spermidine [cytosol]. Spermidine transport, no gene assigned.
- Ornithine [extracellular space] ⇌ Ornithine [cytosol]. Ornithine transport via diffusion, no gene assigned.
- L-Arginine [cytosol] + L-Lysine [extracellular space] → L-Arginine [extracellular space] + L-Lysine [cytosol]. Arginine/Lysine exchanger (Arg in), encoded by PCYB_145700 or PCYB_131700 or PCYB_112850 or PCYB_102620 or PCYB_042030 or PCYB_093850.
- L-Arginine [extracellular space] ⇌ L-Arginine [cytosol]. ARGtiDF, encoded by PCYB_112850 or PCYB_131700 or PCYB_145700 or PCYB_042030 or PCYB_102620 or PCYB_093850.
- ATP [cytosol] + Oxidized glutathione [cytosol] + H2O [cytosol] → ADP [cytosol] + Oxidized glutathione [extracellular space] + H+ [cytosol] + Phosphate [cytosol]. Oxidized glutathione irreversible active transport (rbc), encoded by PCYB_145480 or PCYB_145480.
- Oxidized glutathione [extracellular space] ⇌ Oxidized glutathione [cytosol]. Oxidized glutathione irreversible uniport, encoded by PCYB_145480 or PCYB_145480.
- ATP [cytosol] + Reduced glutathione [cytosol] + H2O [cytosol] → ADP [cytosol] + Reduced glutathione [extracellular space] + H+ [cytosol] + Phosphate [cytosol]. ATP-binding Cassette (ABC) TCDB:3.A.1.208.15, encoded by PCYB_145480 or PCYB_145480.
- Reduced glutathione [extracellular space] ⇌ Reduced glutathione [cytosol]. Glutathione transport, encoded by PCYB_145480 or PCYB_145480.